# transcription factor AP-4
KEGG ortholog K09108
Symbol: TFAP4

## Pathways
* Proteoglycans in cancer (map05205)

## Functional classification
* KEGG Orthology (KO) > Brite Hierarchies > Protein families: genetic information processing > Transcription factors
* Transcription factors > Eukaryotic type > Basic helix-loop-helix/leucine zipper (bHLH-ZIP) > Ubiquitous bHLH-ZIP factors

## Genes in model organisms
* Homo sapiens (human): TFAP4
* Mus musculus (house mouse): Tfap4
* Caenorhabditis elegans (nematode): hlh-11
* Rattus norvegicus (rat): Tfap4
* Danio rerio (zebrafish): tfap4

## References
* Ou SH et al. Role of flanking E box motifs in human immunodeficiency virus type 1 TATA element function. J Virol 68:7188-99 (1994) PMID:7933101
* Jung P et al. AP4 encodes a c-MYC-inducible repressor of p21. Proc Natl Acad Sci U S A 105:15046-51 (2008) doi:10.1073/pnas.0801773105
